MIR628 (Homo sapiens): relations recorded in Comparative Toxicogenomics Database

MIR628 is affected by Silver [PMID 24974767]; hydrogen peroxide [PMID 26339600]; rifampicin [PMID 24552687].